Interaction of genomic and non-genomic responses mediated by steroid hormone signaling
Communication between genomic and non-genomic signaling events coordinate steroid hormone actions. Sandi R. Wilkenfeld, et al. Steroids. ;133:2-7. PMC5864526, F1

Interaction of genomic and non-genomic responses mediated by steroid hormone signaling. Classical steroid hormone signaling occurs when hormone binds nuclear receptors (NR) in the cytoplasm, setting off a chain of genomic events that results in, among other changes, dimerization and translocation to the nucleus where the ligand-bound receptor forms a complex with coregulators to modulate gene transcription through direct interactions with a hormone response element (HRE). This transcription can lead to changes such as an increase of membrane growth factor receptors (GFRs) and calcium channels. Alternatively, steroid hormones may function through non-genomic signaling. This can occur through the plasma membrane localization of NRs by recruitment to the membrane upon palmitoylation and interaction with scaffolding proteins or by hormone-responsive GPCRs like G protein-coupled estrogen receptor (GPER). Non-genomic signaling can mediate physiological changes within the cell often by activating kinase cascades in the cytoplasm or by interaction with growth factor receptors at the plasma membrane. These signaling pathways can in turn increase the transcription of certain genes involved in various cell functions. In this way, non-genomic signaling can regulate genomic events. Conversely, genomic events can lead to the expression of genes involved in rapid signaling. Together, this demonstrates that both the genomic and non-genomic actions of steroid hormones can alter biological processes either independently or by influencing the other pathway.
